EC 2.3.2.2: gamma-glutamyltransferase (BRENDA) (part 8 of 15)
Reaction: a (5-L-glutamyl)-peptide + an amino acid = a peptide + a 5-L-glutamyl amino acid
Substrates and products in Bacillus subtilis: 5-L-glutamyl-4-nitroanilide + L-tyrosine -> 4-nitroaniline + 5-L-glutamyl-L-tyrosine (24.1% of the activity with Gly-Gly) [Wu 2006]; 5-L-glutamyl-4-nitroanilide + Leu -> 4-nitroaniline + 5-L-glutamyl-Leu (21.3% of the activity with Gly-Gly) [Wu 2006]; 5-L-glutamyl-4-nitroanilide + Lys -> 4-nitroaniline + 5-L-glutamyl-Lys (79.4% of the activity with Gly-Gly) [Wu 2006]; 5-L-glutamyl-4-nitroanilide + Met -> 4-nitroaniline + 5-L-glutamyl-Met (48.8% of the activity with Gly-Gly) [Wu 2006]; 5-L-glutamyl-4-nitroanilide + Pro -> 4-nitroaniline + 5-L-glutamyl-Pro (13.8% of the activity with Gly-Gly) [Wu 2006]; 5-L-glutamyl-4-nitroanilide + Ser -> 4-nitroaniline + 5-L-glutamyl-Ser (12.8% of the activity with Gly-Gly) [Wu 2006]; 5-L-glutamyl-4-nitroanilide + Thr -> 4-nitroaniline + 5-L-glutamyl-Thr (27.3% of the activity with Gly-Gly) [Wu 2006]; 5-L-glutamyl-4-nitroanilide + Tyr -> 4-nitroaniline + 5-L-glutamyl-Tyr (34.0% of the activity with Gly-Gly) [Wu 2006]; 5-L-glutamyl-4-nitroanilide + Val -> 4-nitroaniline + 5-L-glutamyl-Val (30.2% of the activity with Gly-Gly) [Wu 2006]; 5-L-glutamyl-(3-carboxyl)-4-nitroanilide + glycylglycine -> 3-carboxyl-4-nitroaniline + 5-L-glutamyl-glycylglycine [Balakrishna 2014a]; 5-L-glutamyl-4-nitroanilide + glycylglycine -> 4-nitroaniline + 5-L-glutamyl-glycylglycine [Balakrishna 2014a]; glutamyl-(3-carboxyl)-4-nitroanilide + glycylglycine -> 3-carboxyl-4-nitroaniline + 5-L-glutamyl-glycylglycine [Balakrishna 2014b]; (gamma-L-glutamyl)-4-nitroanilide + glycylglycine -> 4-nitroaniline + gamma-glutamylglycylglycine (chromogenic gamma-glutamyl-4-nitroanilide (GPNA) reacts as the donor substrate affording the gamma-glutamyl-enzyme intermediate through reaction with the catalytically active threonine residue at the N-terminus of the small subunit of the enzyme. In this step 4-nitroaniline (PNA) is liberated, which can be spectrophotometrically detected at 410 nm. The gamma-glutamyl-enzyme intermediate is then resolved by nucleophilic attack of the free amino group of glycylglycine, present in solution in excess amount. The transpeptidation product gamma-glutamylglycylglycine is formed and the enzyme is restored in its free state, able to start a new catalytic cycle. The reaction of the gamma-glutamyl enzyme intermediate with a nucleophile is the rate-determining step of the process, thus the rate of liberation of PNA is usually considered a measure of the rate of the transpeptidase activity) [Calvio 2018]
Substrates and products in Bacillus subtilis: L-gamma-glutamyl-4-nitroanilide + glycylglycine -> 4-nitroaniline + 5-L-glutamyl-glycylglycine [Ni 2017]; L-gamma-glutamyl-4-nitroanilide + glycylglycine -> 4-nitroaniline + 5-L-glutamyl-glycylglycine (best substrate) [Lee 2017]; L-gamma-glutamyl-4-nitroanilide + L-arginine -> 4-nitroaniline + 5-L-glutamyl-L-arginine [Lee 2017]; L-gamma-glutamyl-4-nitroanilide + L-asparagine -> 4-nitroaniline + 5-L-glutamyl-L-asparagine [Lee 2017]; L-gamma-glutamyl-4-nitroanilide + L-histidine -> 4-nitroaniline + 5-L-glutamyl-L-histidine [Lee 2017]; L-gamma-glutamyl-4-nitroanilide + L-isoleucine -> 4-nitroaniline + 5-L-glutamyl-L-isoleucine [Lee 2017]; L-gamma-glutamyl-4-nitroanilide + L-leucine -> 4-nitroaniline + 5-L-glutamyl-L-leucine [Lee 2017]; L-gamma-glutamyl-4-nitroanilide + L-lysine -> 4-nitroaniline + 5-L-glutamyl-L-lysine [Lee 2017]; L-gamma-glutamyl-4-nitroanilide + L-methionine -> 4-nitroaniline + 5-L-glutamyl-L-methionine [Lee 2017]; L-gamma-glutamyl-4-nitroanilide + L-phenylalanine -> 4-nitroaniline + 5-L-glutamyl-L-phenylalanine [Lee 2017]; L-gamma-glutamyl-4-nitroanilide + L-threonine -> 4-nitroaniline + 5-L-glutamyl-L-threonine [Lee 2017]; L-gamma-glutamyl-4-nitroanilide + L-tryptophan -> 4-nitroaniline + 5-L-glutamyl-L-tryptophan [Lee 2017]; L-gamma-glutamyl-4-nitroanilide + L-valine -> 4-nitroaniline + 5-L-glutamyl-L-valine [Lee 2017]; substrate specificity for gamma-glutamyl acceptors with L-gamma-glutamyl-4-nitroanilide as gamma-glutamyl donor, overview. No activity with L-proline and glycine [Lee 2017]
Inhibitors (-) in Bacillus subtilis: 6-diazo-5-oxo-L-norleucine [Minami 2003a, Balakrishna 2014a]; L-(alphaS,5S)-alpha-Amino-3-chloro-4,5-dihydro-5-isoxazoleacetic acid [Minami 2003a]; acivicin (i.e. L-(alphaS,5S)-alpha-amino-3-chloro-4,5-dihydro-5-isoxazoleacetic acid) [Balakrishna 2014a]; L-azaserine [Balakrishna 2014a]; L-methionine sulphoxide [Balakrishna 2014a]; N-(5-(4-methoxybenzyl)-1,3,4-thiadiazol-2-yl)benzenesulfonamide [Balakrishna 2014a]
KM in Bacillus subtilis: 10.4 mM for 5-L-glutamyl-4-nitroanilide (wild-type enzyme) [Minami 2003b]; 15.3 mM for 5-L-glutamyl-4-nitroanilide (mutant enzyme D445A) [Minami 2003b]; 16.7 mM for glutamyl-(3-carboxyl)-4-nitroanilide (at pH 9.0 and 30°C) [Balakrishna 2014b]; 25.9 mM for glutamyl-(3-carboxyl)-4-nitroanilide (at pH 7.5 and 30°C) [Balakrishna 2014b]; 26.9 mM for glutamyl-(3-carboxyl)-4-nitroanilide (at pH 11.0 and 30°C) [Balakrishna 2014b]; thermodynamics and kinetic analysis of free and immobilized recombinant enzymes, overview [Ni 2017]; 0.579 mM for L-gamma-glutamyl-4-nitroanilide (recombinant immobilized modified wild-type enzyme MTWs-GGT-Phar, pH 8.0, 37°C) [Ni 2017]; 0.597 mM for L-gamma-glutamyl-4-nitroanilide (recombinant free wild-type enzyme GGT, pH 8.0, 37°C) [Ni 2017]; 0.879 mM for L-gamma-glutamyl-4-nitroanilide (recombinant immobilized wild-type enzyme, MTWs-GGT, pH 8.0, 37°C) [Ni 2017]
kcat in Bacillus subtilis: 43.33 s-1 for 5-L-glutamyl-4-nitroanilide (wild-type enzyme) [Minami 2003b]; 56.33 s-1 for 5-L-glutamyl-4-nitroanilide (mutant enzyme D445A) [Minami 2003b]
Specific activity in Bacillus subtilis: activities with diverse substrates [Ogawa 1991]; 62.9 µmol/min/mg (purified enzyme) [Ogawa 1991]; 81.5 µmol/min/mg (purified enzyme) [Ogawa 1991]; 7.49 µmol/min/mg (hydrolysis) [Minami 2003a]; 100 µmol/min/mg (transpeptidation) [Minami 2003a]; 73.36 µmol/min/mg [Wu 2006]; 43.1 µmol/min/mg (purified recombinant His-tagged enzyme, pH 8.0, 37°C) [Ni 2017]; 12.9 µmol/min/mg (purified recombinant His6-tagged enzyme, substrates L-gamma-glutamyl-4-nitroanilide and glycylglycine, pH 9.0, 40°C) [Lee 2017]
Function in Bacillus subtilis: physiological function (gamma-glutamyltransferases (GGTs) are widespread, conserved enzymes that catalyze the transfer of the gamma-glutamyl moiety from a donor substrate to water (hydrolysis, EC 3.4.19.13) or to an acceptor amino acid (transpeptidation)through the formation of a gamma-glutamyl enzyme intermediate) [Calvio 2018]; physiological function (gamma-glutamyltranspeptidase (GGT) catalyzes the cleavage of gamma-glutamyl compounds and the transfer of gamma-glutamyl moiety to water or to amino acid/peptide acceptors) [Lee 2017]
Localisation in Bacillus subtilis: extracellular [Ogawa 1991, Minami 2003a, Wu 2006, Balakrishna 2014a, Lee 2017]
Source tissue in Bacillus subtilis: cell culture (in wild-type the enzyme is synthesized only during the mid-stationary phase) [Minami 2003a]; culture medium [Wu 2006]
Post-translational modification in Bacillus subtilis: proteolytic modification (the GGT heterodimeric enzyme is generated via autocatalytic cleavage from a precursor) [Lee 2017]
Variants in Bacillus subtilis: D445A (mutation abolishes transpeptidation activity, specific activity for hydrolysis is 40.2% of that of the wild-type enzyme, salt tolerant like the wild-type enzyme) [Minami 2003b]; D445E (transpeptidation activity is 40% of hydrolysis activity, in wild-type enzyme the transpeptidation activity is 2.38times higher than the hydrolysis activity) [Minami 2003b]; D445N (transpeptidation activity is 42% of hydrolysis activity, in wild-type enzyme the transpeptidation activity is 2.38times higher than the hydrolysis activity) [Minami 2003b]; D445Y (transpeptidation activity is 40% of hydrolysis activity, in wild-type enzyme the transpeptidation activity is 2.38times higher than the hydrolysis activity) [Minami 2003b]; R113K (transpeptidation activity is 72% of hydrolysis activity, in wild-type enzyme the transpeptidation activity is 2.38times higher than the hydrolysis activity) [Minami 2003b]; immobilization of purified recombinant His-tagged enzyme on a mesoporous titania oxide whisker (MTWs) carrier further modified with PharmalyteMT (Phar) 8.0-10.5 to yield MTWs-GGT-Phar, method optimization and evaluation, overview. Modified MTWs-GGT-Phar exhibits a stable enzyme activity in the pH range of pH 6.0-11.0 and an optimum temperature 10°C higher than GGT. Its pH stability at pH 11.0 and thermalstability at 50°C are 23.7 times and 19.4 times higher, respectively, than those of free GGT. In addition, the affinity constant Km of MTWs-GGT-Phar towards GpNA is slightly lower than that of free GGT, indicating that Phar has a protective effect on the structure of GGT [Ni 2017]
Subunits in Bacillus subtilis: dimer (1 * 45000 + 1 * 22000, SDS-PAGE) [Ogawa 1991]; dimer (1 * 45000 + 1 * 21000, SDS-PAGE) [Minami 2003a]; dimer (1 * 32000 + 1 * 43000, SDS-PAGE) [Wu 2006]; heterodimer (1 * 40000 + 1 * 20000, SDS-PAGE) [Wada 2010]; heterodimer [Balakrishna 2014a, Ni 2017, Lee 2017]; heterodimer (1 * 45000 + 1 * 22000, SDS-PAGE) [Balakrishna 2014b]
Molecular weight in Bacillus subtilis: N-terminal sequence [Ogawa 1991]; 22000 Da (1 * 45000 + 1 * 22000, SDS-PAGE) [Ogawa 1991, Balakrishna 2014b]; 45000 Da (1 * 45000 + 1 * 22000, SDS-PAGE) [Ogawa 1991, Balakrishna 2014b]; 58000 Da (gel filtration) [Ogawa 1991]; 21000 Da (1 * 45000 + 1 * 21000, SDS-PAGE) [Minami 2003a]; 45000 Da (1 * 45000 + 1 * 21000, SDS-PAGE) [Minami 2003a]; 63000 Da (gel filtration) [Minami 2003a]; 32000 Da (1 * 32000 + 1 * 43000, SDS-PAGE) [Wu 2006]; 43000 Da (1 * 32000 + 1 * 43000, SDS-PAGE) [Wu 2006]; 20000 Da (1 * 40000 + 1 * 20000, SDS-PAGE) [Wada 2010]; 40000 Da (1 * 40000 + 1 * 20000, SDS-PAGE) [Wada 2010]; 66000 Da (gel filtration) [Balakrishna 2014b]
pH optimum in Bacillus subtilis: 8.5 [Ogawa 1991]; 8-8.5 (glutaminase activity) [Minami 2003a]; 8.5-11 (hydrolysis of 5-L-glutamyl-4-nitroanilide) [Minami 2003a]; 9-9.5 (transpeptidation with 5-L-glutamyl-4-nitroanilide and glycylglycine) [Minami 2003a]; 7.5-8 (glutaminase activity of mutant enzyme D445A) [Minami 2003b]; 8 [Wu 2006]; 9 [Balakrishna 2014b, Ni 2017]; 8.2 (assay at) [Calvio 2018]; 9-9.5 [Lee 2017]
pH range in Bacillus subtilis: 7.5-9 (about half-maximal activity at pH 7.5, about 90% of maximal activity at pH 9.0) [Ogawa 1991]; 8-11 (pH 8.0: about 60% of maximal activity, pH 11: about 75% of maximal activity, transpeptidation with 5-L-glutamyl-4-nitroanilide and glycylglycine) [Minami 2003a]; 8-11 (pH 8.0: about 60% of maximal activity, pH 8.5-11: optimum, hydrolysis of 5-L-glutamyl-4-nitroanilide) [Minami 2003a]; 7.5-10 (pH 7.5: about 40% of maximal activity, pH 10.0: about 35% of maximal activity, glutaminase activity of mutant enzyme D445A) [Minami 2003b]; 7-9 (pH 7.0: about 40% of maximal activity, pH 9.0: 65% of maximal activity) [Wu 2006]; 7-11 (the enzyme is active between pH 7.0 and 11.0) [Balakrishna 2014b]; 6-11 (50% of maximal activity within this range, recombinant wild-type free enzyme, over 80% of maximal activity within this range, recombinant wild-type immobilized enzyme modified MTWs-GGT-Phar, the activity of recombinant immobilized enzyme MTWs-GGT is abolished above pH 10.0) [Ni 2017]
Temperature optimum in Bacillus subtilis: 37 °C (assay at) [Ogawa 1991]; 60 °C [Ogawa 1991]; 40 °C [Wu 2006]; 40 °C (recombinant wild-type free enzyme) [Ni 2017]; 45 °C (recombinant wild-type immobilized enzyme MTWs-GGT) [Ni 2017]; 50 °C (recombinant wild-type immobilized modified enzyme MTWs-GGT-Phar) [Ni 2017]; 45 °C [Lee 2017]
Temperature range in Bacillus subtilis: 45-80 °C (about half-maximal activity at 45°C and about 70% of maximal activity at 80°C) [Ogawa 1991]; 20-70 °C (20°C: about 70% of maximal activity, 60°C: about 90% of maximal activity, 70°C: about 40% of maximal activity) [Wu 2006]
pH stability in Bacillus subtilis: 7-8 (stable) [Ogawa 1991]; 6-11 (pH stabilities of free GGT, immobilized MTWs-GGT, and immobilized modified MTWs-GGT-Phar, overview) [Ni 2017]
Thermal stability in Bacillus subtilis: 40 °C (at least 15 min stable) [Ogawa 1991]; 55 °C (inactivation within 15 min at pH 8.0) [Ogawa 1991]; 45 °C (pH 8.7, 15 min, stable up to) [Minami 2003a]; 50 °C (pH 8.7, 15 min, 44% inactivation) [Minami 2003a]; 60 °C (pH 8.7, 15 min, complete inactivation) [Minami 2003a]
Stability in Bacillus subtilis: the enzyme is highly salt-tolerant, at pH 5.5 in presence of 18% NaCl, 49% of the transpeptidation activity and 86% of the hydrolysis activity remains, conversion of Gln to Glu shows 76% residual activity [Minami 2003a]; the enzyme retains 86% of its activity even in 3 M NaCl [Wada 2010]
Crystal structure in Bacillus subtilis: in complex with L-glutamate, hanging drop vapor diffusion method, using poly(ethylene glycol) 4000, 100 mM MES buffer (pH 7.0), 600 mM NaCl, and 5% (v/v) Jeffamine M-600 [Wada 2010]
Cloning in Bacillus subtilis: GGT of Bacillus subtilis is synthesized only during the mid-stationary phase, which is inconvenient for industrial use, a strain overexpressing GGT for a sufficiently long period is generated to obtain large quantities of GGT. A plasmid vector, pHY300PLK, containing the ggt gene cloned from chromosomal DNA is introduced into a spo0A abrB double mutant strain, in which the level of GGT activity is high after the mid-stationary phase. The level of GGT activity in this strain increases steadily after the exponential phase, becoming 15fold higher than that in the parental strain [Minami 2003a]; expression of mutant enzymes in Escherichia coli [Minami 2003b]; expressed in Escherichia coli C41(DE3) cells [Wada 2010]; expressed in Escherichia coli BL21 cells [Balakrishna 2014b]; gene ggt, recombinant expression of His-tagged enzyme in Escherichia coli strain BL21(DE3)-pET22b [Ni 2017]; gene BsGGT168, sequence comparisons, recombinant expression of extracellular C-terminally His6-tagged enzyme in Escherichia coli strain BL21(DE3) [Lee 2017]; expression in sporulation-deficient Bacillus subtilis 168 [Saini 2021]
Purification in Bacillus subtilis: recombinant [Minami 2003a]; mutant enzymes from Escherichia coli [Minami 2003b]; N-terminal His-tagged enzyme is purified by ammonium sulfate precipitation and Sephacryl S-200 gel filtration [Wada 2010]; HisTrap column chromatography and Superdex S200 gel filtration [Balakrishna 2014b]; recombinant His-tagged enzyme from Escherichia coli strain BL21(DE3)-pET22b by nickel affinity chromatography and dialysis [Ni 2017]; recombinant extracellular C-terminally His6-tagged enzyme from Escherichia coli strain BL21(DE3) by nickel affinity chromatography [Lee 2017]
Application in Bacillus subtilis: nutrition (the enzyme is suitable for food fermentation under high salt conditions, e.g. the fermentation of soy sauce and miso) [Minami 2003a]; nutrition (mutant enzyme D445A is suitable for fermentation of soy sauce and miso) [Minami 2003b]; synthesis (the enzyme can catalyze the transfer of L-glutamine to Gly-Gly to synthesize Gln-Gly-Gly, which is promising for the synthesis of valuable gamma-glutamyl peptides) [Wu 2006]; synthesis (enzymatic synthesis of L-theanine) [Saini 2021]
Names used in Bacillus subtilis: GGT [Minami 2003a, Wada 2010, Balakrishna 2014a, Balakrishna 2014b, Calvio 2018, Ni 2017, Lee 2017, Saini 2021]; gamma-glutamyltranspeptidase [Wada 2010, Ni 2017, Lee 2017]; (5-L-glutamyl) peptide: amino-acid 5-glutamyl transferase [Balakrishna 2014a]; gamma-glutamyl transferases [Balakrishna 2014a]; gamma glutamyl transferase [Balakrishna 2014b]; gamma-glutamyltransferase [Calvio 2018]; BsGGT168 [Lee 2017]; see also EC 3.4.19.13 [Lee 2017]; gamma-glutamyl transpeptidase [Saini 2021]

Protein in Escherichia coli: K-12, strain MG1655; 2 isozymes A and B [Suzuki 1986a]; K-12, strain MG1655 [Suzuki 1986b]; studied in [Suzuki 2003, Yao 2006, Han 2007, Zhang 2010]; strain K-1 [Suzuki 2004]; ggt (P18956) [Okada 2007, Okada 2006, Hsu 2009, Lo 2008, Wada 2008, Kamiyama 2016, Saini 2021]
Reaction and mechanism in Escherichia coli: a (5-L-glutamyl)-peptide + an amino acid = a peptide + a 5-L-glutamyl amino acid (the Escherichia coli enzyme is a nonselective enzyme that accommodates substrates without specifically recognizing the C-terminal carboxy group of the Cys-Gly moiety of gamma-glutamyl compounds or the acceptor molecules) [Han 2007]
Natural substrates and products in Escherichia coli: a (5-L-glutamyl)-peptide + an amino acid -> a peptide + a 5-L-glutamyl amino acid [Kamiyama 2016]
Substrates and products in Escherichia coli: (5-L-glutamyl)-peptide + acceptor + H+ -> peptide + 5-L-glutamyl amino acid (concurrent reaction: hydrolase reaction with H2O as acceptor) [Suzuki 1986a, Suzuki 1986b]; (5-L-glutamyl)-peptide + acceptor + H+ -> peptide + 5-L-glutamyl amino acid (Glu-donor is 5-L-Glu-4-nitroanilide) [Suzuki 1986a]; (5-L-glutamyl)-peptide + acceptor + H+ -> peptide + 5-L-glutamyl amino acid (acceptors are amino acids or dipeptides) [Suzuki 1986a]; (5-L-glutamyl)-peptide + acceptor + H+ -> peptide + 5-L-glutamyl amino acid (isozyme A prefers basic and aromatic amino acids as acceptors) [Suzuki 1986a]; (5-L-glutamyl)-peptide + acceptor + H+ -> peptide + 5-L-glutamyl amino acid (concurrent reaction: autotranspeptidation with another donor molecule as acceptor) [Suzuki 1986a, Suzuki 1986b]; (5-L-glutamyl)-peptide + acceptor + H+ -> peptide + 5-L-glutamyl amino acid (Glu-donor is GSH) [Suzuki 1986a]; (5-L-glutamyl)-peptide + acceptor + H+ -> peptide + 5-L-glutamyl amino acid (donor specificity, overview) [Suzuki 1986a]; 5-L-glutamyl-4-nitroanilide + glycylglycine -> 4-nitroaniline + 5-L-glutamylglycylglycine [Suzuki 1986a, Suzuki 1986b, Suzuki 2003]; 5-L-glutamyl-4-nitroanilide + L-asparagine -> 4-nitroaniline + 5-L-glutamyl-L-asparagine [Suzuki 1986a]; 5-L-glutamyl-4-nitroanilide + L-cystine -> 4-nitroaniline + 5-L-glutamyl-L-cystine [Suzuki 1986a]; glutathione + acceptor -> cysteinylglycine + 5-L-glutamyl-acceptor (acceptor: amino acids) [Suzuki 1986a]; GSH + L-Arg -> ? [Suzuki 1986a]; L-Glu-4-nitroanilide + glutathione -> 4-nitroaniline + 5-L-glutamyl-glutathione [Suzuki 1986a]; 5-D-glutamyl-4-nitroanilide + acceptor -> 4-nitroaniline + 5-D-glutamyl-acceptor [Suzuki 2003]; D-Gln + Ala -> D-Glu-Ala + NH3 (6.2% of the activity with D-Gln and Gly-Gly) [Suzuki 2003]; D-Gln + Cys -> D-Glu-Cys + NH3 (19.3% of the activity with D-Gln and Gly-Gly) [Suzuki 2003]; D-Gln + Glu -> D-Glu-Glu + NH3 (8.1% of the activity with D-Gln and Gly-Gly) [Suzuki 2003]; D-Gln + Gly -> D-Glu-Gly + NH3 (20.1% of the activity with D-Gln and Gly-Gly) [Suzuki 2003]; D-Gln + Gly-Gly -> Glu-Gly-Gly + NH3 [Suzuki 2003]; D-Gln + His -> D-Glu-His + NH3 (116% of the activity with D-Gln and Gly-Gly) [Suzuki 2003]; D-Gln + L-Val -> D-Glu-Val + NH3 (8.1% of the activity with D-Gln and Gly-Gly) [Suzuki 2003]; D-Gln + Met -> D-Glu-Met + NH3 (352% of the activity with D-Gln and Gly-Gly) [Suzuki 2003]; D-Gln + Phe -> D-Glu-Phe + NH3 (144% of the activity with D-Gln and Gly-Gly) [Suzuki 2003]
Substrates and products in Escherichia coli: D-Gln + taurine -> D-Glu-taurine + NH3 (422% of the activity with D-Gln and Gly-Gly) [Suzuki 2003]; D-Gln + Trp -> D-Glu-Trp + NH3 (558% of the activity with D-Gln and Gly-Gly) [Suzuki 2003]; L-Gln + taurine -> gamma-glutamyltaurine + NH3 [Suzuki 2003]; 5-L-glutamyl-4-nitroanilide + ethylamine -> theanine + 4-nitroaniline [Yao 2006]; 7-(N-gamma-glutamylamino)-4-methylcoumarin + H2O -> 7-amino-4-methylcoumarin + ? [Han 2007]; 5-L-glutamyl-4-nitroanilide + Gly-Gly -> 4-nitroaniline + 5-L-glutamyl-Gly-Gly [Hsu 2009, Lo 2008]; glutamic acid gamma methyl ester + ethylamine => theanine + ethanol [Zhang 2010]
Metals and ions in Escherichia coli: K+ (1 mM, more than 28% stimulation) [Yao 2006]; Mg2+ (1 mM, more than 28% stimulation) [Yao 2006]; Mn2+ (1 mM, more than 28% stimulation) [Yao 2006]; Na+ (1 mM, more than 28% stimulation) [Yao 2006]
Inhibitors (-) in Escherichia coli: 1-chloro-3-tosylamido-7-amino-2-heptanone (weak) [Suzuki 1986a]; 6-diazo-5-oxo-L-norleucine [Suzuki 1986a]; Hg2+ (hydrolase, not transferase reaction) [Suzuki 1986a]; iodoacetate (weak) [Suzuki 1986a]; L- or D-Serine/borate (L-serine/borate, not D-serine/borate) [Suzuki 1986a]; L-(alphaS,5S)-alpha-Amino-3-chloro-4,5-dihydro-5-isoxazole acetic acid (i.e. AT-125; strong, irreversible, 1 mM) [Suzuki 1986a]; L-1-tosylamido-2-phenylethylchloromethylketone [Suzuki 1986a]; L-alanine [Suzuki 1986a]; L-azaserine [Suzuki 1986a]; L-glutamine (not D-) [Suzuki 1986a]; N-ethylmaleimide (weak) [Suzuki 1986a]; p-chloromercuribenzoate (no inhibition) [Suzuki 1986a]; PMSF (weak) [Suzuki 1986a]; Cu2+ (1 mM, strong inhibition) [Yao 2006]; Hg2+ (1 mM, strong inhibition) [Yao 2006]; Ni2+ (1 mM, strong inhibition) [Yao 2006]; Zn2+ (1 mM, strong inhibition) [Yao 2006]; 2-amino 4-[4-chlorophenyl(methyl)phosphono]butanoic acid (second-order rate constant for enzyme inactivation is 610/per mol * s) [Han 2007]; 2-amino 4-[methyl(phenyl)phosphono]butanoic acid (second-order rate constant for enzyme inactivation is 120/per mol * s) [Han 2007]; 2-amino-4-[(4-methoxyphenyl)(methyl)phosphono]-butanoic acid (second-order rate constant for enzyme inactivation is 19/per mol * s) [Han 2007]; 2-amino-4-[1-[N-(carboxymethyl)carbamoyl]propyl(phenyl)phosphono]butanoic acid (second-order rate constant for enzyme inactivation is 80/per mol * s) [Han 2007]; 2-amino-4-[4-cyanophenyl(methyl)phosphono]butanoic acid (second-order rate constant for enzyme inactivation is 12000/per mol * s) [Han 2007]; 2-amino-4-[methyl(4-methylphenyl)phosphono]butanoic acid (second-order rate constant for enzyme inactivation is 24/per mol * s) [Han 2007]; 2-amino-4-[methyl(4-methylumbelliferyl)phosphono]butanoic acid (second-order rate constant for enzyme inactivation is 16000/per mol * s) [Han 2007]; 2-amino-4-[methyl(4-nitrophenyl)phosphono]butanoic acid (second-order rate constant for enzyme inactivation is 35000/per mol * s) [Han 2007]; 2-amino-4-[methyl(4-trifluoromethylphenyl)phosphono]butanoic acid (second-order rate constant for enzyme inactivation is 2900/per mol * s) [Han 2007]; 2-amino-4-[[3-(carboxymethyl)phenyl](methyl)phosphono]butanoic acid (second-order rate constant for enzyme inactivation is 150/per mol * s) [Han 2007]; 2-amino-4-[[4-(carboxymethyl)phenyl](methyl)phosphono]butanoic acid (second-order rate constant for enzyme inactivation is 210/per mol * s) [Han 2007]; 2-amino-4-([3-(carboxymethyl)phenoxy](methoyl)phosphoryl)butanoic acid (i.e. GGsTop, weak inhibition, structure-activity relationship, Escherichia coli enzyme GGT in complex with the inhibitor, Lys562 is the probable residue for the recognition of negative charge at C-terminal of GGsTop) [Kamiyama 2016]
Inhibitors (-) in Escherichia coli: acivicin [Kamiyama 2016]
Ki in Escherichia coli: inhibition kinetics, overview [Kamiyama 2016]
KM in Escherichia coli: 0.029-0.035 mM for L-cystine (hydrolase reaction) [Suzuki 1986a]; 0.029-0.035 mM for L-cystine (glutathione) [Suzuki 1986a]; 0.035 mM for glutathione [Suzuki 1986a]; 0.035 mM for L-Glu-4-nitroanilide [Suzuki 1986a]; 0.068 mM for L-Glu-4-nitroanilide (hydrolase reaction) [Suzuki 1986a]; 210 mM for L-Arg [Suzuki 1986a]; 590 mM for glycylglycine [Suzuki 1986a]; 0.0083 mM for L-Gln [Suzuki 2003]; 0.0125 mM for 5-L-glutamyl-4-nitroanilide [Suzuki 2003]; 0.137 mM for 5-D-glutamyl-4-nitroanilide [Suzuki 2003]; 0.278 mM for D-Gln [Suzuki 2003]; 0.045 mM for 5-L-glutamyl-4-nitroanilide (wild-type, pH 9.0, 37°C) [Hsu 2009]; 0.058 mM for 5-L-glutamyl-4-nitroanilide (mutant S463T, pH 9.0, 37°C) [Hsu 2009]
kcat in Escherichia coli: 0.49 s-1 for 5-L-glutamyl-4-nitroanilide (mutant S463T, pH 9.0, 37°C) [Hsu 2009]; 0.62 s-1 for 5-L-glutamyl-4-nitroanilide (wild-type, pH 9.0, 37°C) [Hsu 2009]
kcat/KM in Escherichia coli: 0.008 mM-1 s-1 for 5-L-glutamyl-4-nitroanilide (mutant S463T, pH 9.0, 37°C) [Hsu 2009]; 0.014 mM-1 s-1 for 5-L-glutamyl-4-nitroanilide (wild-type, pH 9.0, 37°C) [Hsu 2009]
Specific activity in Escherichia coli: 1.4 µmol/min/mg (purified isozymes A and B) [Suzuki 1986a]; 4.25 µmol/min/mg [Yao 2006]; 4.1 µmol/min/mg (mutant S463T, pH 9.0, 37°C) [Hsu 2009]; 6.8 µmol/min/mg (wild-type, pH 9.0, 37°C) [Hsu 2009]; 4.8 µmol/min/mg (truncation mutant lacking 17 amino acids at the N-terminus, pH 9.0, 40°C) [Lo 2008]; 4.9 µmol/min/mg (truncation mutant lacking 11 amino acids at the N-terminus, pH 9.0, 40°C) [Lo 2008]; 5.3 µmol/min/mg (wild-type, pH 9.0, 40°C) [Lo 2008]
Function in Escherichia coli: physiological function (putative physiological role in glutathione utilization as a source of amino acid and nitrogen under nutrient limiting conditions) [Saini 2021]
Localisation in Escherichia coli: periplasm [Suzuki 1986a, Suzuki 1986b, Saini 2021]; cytoplasm (more than 94% of total activity) [Lo 2008]
Variants in Escherichia coli: D433N (mutation enables gamma-glutamyltranspeptidase to deacylate glutaryl-7-aminocepha-losporanic acid, producing 7-aminocephalosporanic acid, which is a starting material for the synthesis of semisynthetic cephalosporins) [Suzuki 2004]; T391A (mutant protein without intramolecular autocatalytic processing activity) [Okada 2007]; S463D (complete loss of activity, impaired autoproteolytic processing, increase in the critical bond distance of residues Q390-T391) [Hsu 2009]; S463K (complete loss of activity, impaired autoproteolytic processing, increase in the critical bond distance of residues Q390-T391) [Hsu 2009]; S463T (40% decrease in ratio kcat/KM) [Hsu 2009]; construction of truncation mutants lacking 11, 17, 18, 20 and 26 amino acids at the N-terminus. Mutants lacking 11 and 17 amino acids show about 10% reduction in specific activity, mutants lacking 18 or more amino acids show a complete loss of activity [Lo 2008]
Subunits in Escherichia coli: dimer (1 * 39200 + 1 * 22000, isoform A, SDS-PAGE) [Suzuki 1986a]; dimer (1 * 38600 + 1 * 22000, isoform B, SDS-PAGE) [Suzuki 1986a]; dimer (1 * 41000 + 1 * 21000, SDS-PAGE) [Yao 2006]; heterodimer [Kamiyama 2016]
Molecular weight in Escherichia coli: 22000 Da (1 * 39200 + 1 * 22000, isoform A, SDS-PAGE) [Suzuki 1986a]; 22000 Da (1 * 38600 + 1 * 22000, isoform B, SDS-PAGE) [Suzuki 1986a]; 38600 Da (1 * 38600 + 1 * 22000, isoform B, SDS-PAGE) [Suzuki 1986a]; 39200 Da (1 * 39200 + 1 * 22000, isoform A, SDS-PAGE) [Suzuki 1986a]; 57000 Da (isoform B, gel filtration) [Suzuki 1986a]; 58000 Da (isoform A, gel filtration) [Suzuki 1986a]; 21000 Da (1 * 41000 + 1 * 21000, SDS-PAGE) [Yao 2006]; 41000 Da (1 * 41000 + 1 * 21000, SDS-PAGE) [Yao 2006]
pH optimum in Escherichia coli: 8.8 (transpeptidation) [Suzuki 1986a]; 9.5 (hydrolase reaction) [Suzuki 1986a]; 9 [Yao 2006]; 10 (optimum for theanine synthesis) [Zhang 2010]
pH range in Escherichia coli: 7-11 (about 35% activity at pH 7.0, about 55% activity at pH 8.0, about 85% activity at pH 9.0, 100% acitivity at pH 10.0, about 75% activity at pH 11.0) [Zhang 2010]
Temperature optimum in Escherichia coli: 37 °C (assay at) [Suzuki 1986a]; 40 °C [Yao 2006]; 45 °C (optimum for theanine synthesis) [Zhang 2010]
Temperature range in Escherichia coli: 40-50 °C (40°C: optimum, 50°C: more than 60% of maximal activity) [Yao 2006]; 35-55 °C (about 70% activity at 35°C, about 80% activity at 40°C, 100% activity at 45°C, about 85% activity at 50°C, about 45% activity at 55°C) [Zhang 2010]
Thermal stability in Escherichia coli: 45 °C (12% loss of activity within 15 min) [Suzuki 1986a]; 48 °C (t1/2: 15 min) [Suzuki 1986a]; 50 °C (92% loss of activity within 15 min) [Suzuki 1986a]; 60 °C (half-life: 10 min) [Yao 2006]
Crystal structure in Escherichia coli: ammonium sulfate precipitation from 20 mM Tris-HCl, pH 8.0, 14.2 mg/ml protein, refrigerator, 1 week [Suzuki 1986a]; ammonium sulfate precipitation, hanging-drop vapor diffusion method, crystal structure of the T391A mutant gamma-glutamyltranspeptidase that lacks autocatalytic processing ability refined at 2.55 A resolution [Okada 2007]; ammonium sulfate precipitation, hanging-drop vapor diffusion method, crystal structure of gamma-glutamyltransferase at 1.95 A resolution and structure of the gamma-glutamyl-enzyme intermediate trapped by flash cooling the GGT crystal soaked in glutathione solution and the structure of GGT in complex with L-glutamate [Okada 2006]; in complex with azaserine and acivicin, at 1.65 A resolution. Both inhibitors bind to the substrate-binding pocketand form a covalent bond with the Ogamma atom of residue T391. The two amido nitrogen atoms of Gly483 and Gly484, which form the oxyanion hole, interact with the inhibitors directly or via a water molecule. In the azaserine complex the carbon atom that forms a covalent bond with Thr391 is sp3-hybridized [Wada 2008]
Cloning in Escherichia coli: expression in Escherichia coli [Okada 2006]; a truncated Escherichia coli Novablue gamma-glutamyltranspeptidase gene lacking the first 48-bp coding sequence for part of the signal sequence is amplified by polymerase chain reaction and cloned into expression vector pQE-30 to generate pQE-EcGGT. The maximum production of His6-tagged enzyme by Escherichia coli M15 is achieved with 0.1 mM IPTG induction for 12 h at 20°C [Yao 2006]; expressed in Escherichia coli BL21(DE3) cells [Zhang 2010]; expression in gamma-glutamyltransferase deficient Escherichia coli K-12 [Saini 2021]
Purification in Escherichia coli: recombinant enzyme [Okada 2006]; recombinant [Yao 2006]; two-step purification, ammonium sulfate precipitation and chromatofocusing [Saini 2021]
Application in Escherichia coli: synthesis (synthesis of theanine from 5-L-glutamyl-4-nitroanilide and ethylamine) [Yao 2006]; food industry (some essential amino acids like Phe, Leu, Val and His, taste bitter when consumed orally. The addition of gamma-glutamyl moiety to these amino acids using Escherichia coli K-12 gamma-glutamyltransferase has been reported to dramatically reduce their bitterness and improve their taste preference due to the introduction of a refreshing sour flavor, making them suitable for oral consumption as amino acid supplements) [Saini 2021]; synthesis (the enzyme is employed in enzymatic synthesis of L-theanine, gamma-glutamyl-taurine or gamma-D-glutamyl-L-tryptophan (an immunomodulatory dipeptide with broadspectrum stimulatory activities)) [Saini 2021]
Names used in Escherichia coli: gamma-glutamyl transpeptidase [Han 2007, Kamiyama 2016, Saini 2021]; gamma-glutamyltranspeptidase [Zhang 2010]; GGT [Zhang 2010, Kamiyama 2016, Saini 2021]

References:
[Ogawa 1991] Ogawa, Y.; Hosoyama, H.; Hamano, M.; Motai, H. Purification and properties of gamma-glutamyltranspeptidase from Bacillus subtilis (natto) (1991), Agric. Biol. Chem., 55, 2971-2977.
[Suzuki 1986a] Suzuki, H.; Kumagai, H.; Tochikura, T. gamma-Glutamyltranspeptidase from Escherichia coli K-12: purification and properties (1986), J. Bacteriol., 168, 1325-1331.
[Suzuki 1986b] Suzuki, H.; Kumagai, H.; Tochikura, T. gamma-Glutamyltranspeptidase from Escherichia coli K-12: formation and localization (1986), J. Bacteriol., 168, 1332-1335.
[Suzuki 2003] Suzuki, H.; Izuka, S.; Minami, H.; Miyakawa, N.; Ishihara, S.; Kumagai, H. Use of bacterial gamma-glutamyltranspeptidase for enzymatic synthesis of gamma-D-glutamyl compounds (2003), Appl. Environ. Microbiol., 69, 6399-6404.
[Suzuki 2004] Suzuki, H.; Miwa, C.; Ishihara, S.; Kumagai, H. A single amino acid substitution converts gamma-glutamyltranspeptidase to a class IV cephalosporin acylase (glutaryl-7-aminocephalosporanic acid acylase) (2004), Appl. Environ. Microbiol., 70, 6324-6328.
[Minami 2003a] Minami, H.; Suzuki, H.; Kumagai, H. Salt-tolerant gamma-glutamyltranspeptidase from Bacillus subtilis 168 with glutaminase activity (2003), Enzyme Microb. Technol., 32, 431-438.
[Minami 2003b] Minami, H.; Suzuki, H.; Kumagai, H. A mutant Bacillus subtilis gamma-glutamyltranspeptidase specialized in hydrolysis activity (2003), FEMS Microbiol. Lett., 224, 169-173.
[Okada 2007] Okada, T.; Suzuki, H.; Wada, K.; Kumagai, H.; Fukuyama, K. Crystal structure of the gamma-glutamyltranspeptidase precursor protein from Escherichia coli. Structural changes upon autocatalytic processing and implications for the maturation mechanism (2007), J. Biol. Chem., 282, 2433-2439.
[Wu 2006] Wu, Q.; Xu, H.; Zhang, L.; Yao, J.; Ouyang, P. Production, purification and properties of gamma-glutamyltranspeptidase from a newly isolated Bacillus subtilis NX-2 (2006), J. Mol. Catal. B, 43, 113-117.
[Okada 2006] Okada, T.; Suzuki, H.; Wada, K.; Kumagai, H.; Fukuyama, K. Crystal structures of gamma-glutamyltranspeptidase from Escherichia coli, a key enzyme in glutathione metabolism, and its reaction intermediate (2006), Proc. Natl. Acad. Sci. USA, 103, 6471-6476.
[Yao 2006] Yao, Y.F.; Weng, Y.M.; Hu, H.Y.; Ku, K.L.; Lin, L.L. Expression optimization and biochemical characterization of a recombinant gamma-glutamyltranspeptidase from Escherichia coli novablue (2006), Protein J., 25, 431-441.
[Han 2007] Han, L.; Hiratake, J.; Kamiyama, A.; Sakata, K. Design, synthesis, and evaluation of gamma-phosphono diester analogues of glutamate as highly potent inhibitors and active site probes of gamma-glutamyl transpeptidase (2007), Biochemistry, 46, 1432-1447.
[Hsu 2009] Hsu, W.H.; Ong, P.L.; Chen, S.C.; Lin, L.L. Contribution of Ser463 residue to the enzymatic and autoprocessing activities of Escherichia coli gamma-glutamyltranspeptidase (2009), Indian J. Biochem. Biophys., 46, 281-288.
[Lo 2008] Lo, H.F.; Chou, W.M.; Chen, P.J.; Lin, L.L. Influence of signal-peptide truncations on the functional expression of Escherichia coli gamma -glutamyltranspeptidase (2008), J. Basic Microbiol., 48, 260-268.
[Wada 2008] Wada, K.; Hiratake, J.; Irie, M.; Okada, T.; Yamada, C.; Kumagai, H.; Suzuki, H.; Fukuyama, K. Crystal structures of Escherichia coli gamma-glutamyltranspeptidase in complex with azaserine and acivicin: novel mechanistic implication for inhibition by glutamine antagonists (2008), J. Mol. Biol., 380, 361-372.
[Zhang 2010] Zhang, F.; Zheng, Q.Z.; Jiao, Q.C.; Liu, J.Z.; Zhao, G.H. Synthesis of theanine from glutamic acid gamma-methyl ester and ethylamine catalyzed by Escherichia coli having gamma-glutamyltranspeptidase activity (2010), Biotechnol. Lett., 32, 1147-1150.
[Wada 2010] Wada, K.; Irie, M.; Suzuki, H.; Fukuyama, K. Crystal structure of the halotolerant gamma-glutamyltranspeptidase from Bacillus subtilis in complex with glutamate reveals a unique architecture of the solvent-exposed catalytic pocket (2010), FEBS J., 277, 1000-1009.
[Balakrishna 2014a] Balakrishna, S.; Prabhune, A. Gamma-glutamyl transferases: A structural, mechanistic and physiological perspective (2014), Front. Biol., 9, 51-65.
[Balakrishna 2014b] Balakrishna, S.; Prabhune, A. Effect of pH on the hydrolytic kinetics of gamma-glutamyl transferase from Bacillus subtilis (2014), ScientificWorldJournal, 2014, 216270.
[Kamiyama 2016] Kamiyama, A.; Nakajima, M.; Han, L.; Wada, K.; Mizutani, M.; Tabuchi, Y.; Kojima-Yuasa, A.; Matsui-Yuasa, I.; Suzuki, H.; Fukuyama, K.; Watanabe, B.; Hiratake, J. Phosphonate-based irreversible inhibitors of human gamma-glutamyl transpeptidase (GGT). GGsTop is a non-toxic and highly selective inhibitor with critical electrostatic interaction with an active-site residue Lys562 for enhanced inhibitory activity (2016), Bioorg. Med. Chem., 24, 5340-5352 .
[Calvio 2018] Calvio, C.; Romagnuolo, F.; Vulcano, F.; Speranza, G.; Morelli, C. Data for the synthesis of oligo-gamma-glutamylglutamines as model compounds for gamma-glutamyltransferases (GGTs) and for normalization of activities of different GGTs (2018), Data Brief, 21, 576-581 .
[Ni 2017] Ni, F.; Zhang, F.; Yao, Z.; Ye, L.; Sun, Y.; Wang, H.; Zhou, Z.; Zhu, B. Improving the catalytic properties and stability of immobilized gamma-glutamyltranspeptidase by post-immobilization with PharmalyteMT 8-10.5 (2017), Int. J. Biol. Macromol., 105, 1581-1586 .
[Lee 2017] Lee, J.; Lee, J.; Nam, G.; Son, B.; Jang, M.; Lee, S.; Hurh, B.; Kim, T. Heterologous expression and enzymatic characterization of gamma-glutamyltranspeptidase from Bacillus amyloliquefaciens (2017), J. Microbiol., 55, 147-152 .
[Saini 2021] Saini, M.; Kashyap, A.; Bindal, S.; Saini, K.; Gupta, R. Bacterial gamma-glutamyl transpeptidase, an emerging biocatalyst insights into structure-function relationship and its biotechnological applications (2021), Front. Microbiol., 12, 641251.